# peptidoglycan and lipid A precursor biosynthesis (PEP-LIPA-SYN-PWY)

Organism: Pseudomonas aeruginosa PAO1
Source: PAMDB

## Proteins
Glucose-6-phosphate isomerase (pgi, PA4732); UDP-N-acetylmuramate:L-alanyl-gamma-D-glutamyl-meso-diaminopimelate ligase (mpl, PA4020); UDP-N-acetylmuramoylalanine--D-glutamate ligase (murD, PA4414); UDP-N-acetylglucosamine 1-carboxyvinyltransferase (murA, PA4450); UDP-3-O-[3-hydroxymyristoyl] N-acetylglucosamine deacetylase (lpxC, PA4406); UDP-N-acetylmuramoyl-L-alanyl-D-glutamate--2,6-diaminopimelate ligase (murE, PA4417); UDP-N-acetylmuramate--L-alanine ligase (murC, PA4411); Tetraacyldisaccharide 4'-kinase (lpxK, PA2981); Glutamate racemase (murI, PA4662); D-alanine--D-alanine ligase B (ddlB, PA4410); Acyl-[acyl-carrier-protein]--UDP-N-acetylglucosamine O-acyltransferase (lpxA, PA3644); D-alanine--D-alanine ligase A (ddlA, PA4201); Lipid-A-disaccharide synthase (lpxB, PA3643); Glucosamine--fructose-6-phosphate aminotransferase [isomerizing] (glmS, PA5549); UDP-N-acetylmuramoyl-tripeptide--D-alanyl-D-alanine ligase (murF, PA4416); UDP-N-acetylglucosamine--N-acetylmuramyl-(pentapeptide) pyrophosphoryl-undecaprenol N-acetylglucosamine transferase (murG, PA4412); Bifunctional protein glmU (glmU, PA5552)

## Metabolites
Hydrogen ion; ADP; ATP; Water; NADPH; NADP+; phosphate; coenzyme A; diphosphate; acetate; acetyl-CoA; D-Alanine; L-Alanine; phosphoenolpyruvate; L-glutamate; D-glutamate; L-Glutamine; β-D-glucose 6-phosphate; β-D-fructofuranose 6-phosphate; UDP-N-acetyl-α-D-glucosamine; D-glucosamine 1-phosphate; Meso-2,6-Diaminoheptanedioate; UDP-N-acetyl-α-D-muramate; di-trans,octa-cis-undecaprenyl phosphate; UMP; di-trans,octa-cis-undecaprenyl diphosphate; N-acetyl-α-D-glucosamine 1-phosphate; UDP; UDP-N-acetyl-α-D-muramoyl-L-alanine; UTP; UDP-N-acetyl-α-D-glucosamine-enolpyruvate; UDP-3-O-(3-Hydroxytetradecanoyl)-D-glucosamine; UDP-3-O-[(3R)-3-hydroxymyristoyl]-N-acetyl-α-D-glucosamine; UDP-N-acetyl-α-D-muramoyl-L-alanyl-D-glutamate; UDP-2,3-bis(O-(3R)-3-Hydroxymyristoyl)-alpha-D-glucosamine; 2,3-bis[(3R)-3-hydroxymyristoyl]-α-D-glucosaminyl 1-phosphate; UDP-N-Acetylmuramoyl-L-alanyl-D-glutamyl-meso-2,6-diaminoheptanedioate; UDP-N-acetyl-α-D-muramoyl-L-alanyl-γ-D-glutamyl-meso-2,6-diaminopimeloyl-D-alanyl-D-alanine; lipid A disaccharide; (2-N,3-O-bis(3-Hydroxytetradecanoyl)-4-O-phosphono-beta-D-glucosaminyl)-(1->6)-(2-N,3-O-bis(3-hydroxytetradecanoyl)-beta-D-glucosaminyl phosphate); undecaprenyldiphospho-N-acetylmuramoyl-L-alanyl-γ-D-glutamyl-meso-2,6-diaminopimeloyl-D-alanyl-D-alanine; ditrans,octacis-undecaprenyldiphospho-N-acetyl-(N-acetylglucosaminyl)muramoyl-L-alanyl-γ-D-glutamyl-meso-2,6-diaminopimeloyl-D-alanyl-D-alanine; a peptidoglycan dimer (meso-diaminopimelate containing); a peptidoglycan with D,D cross-links (meso-diaminopimelate containing)